# Prkcb, protein kinase C, beta (Rattus norvegicus)

Lipid-related gene in the LIPID MAPS Proteome Database (LMP012456). Gene ID 25023. UniProt P68403.

Synonyms: Pkcb; Prkcb1;
Alternate names: protein kinase C beta type; PKC-beta; protein kinase C beta I; protein kinase C beta II; protein kinase C, beta 1;
Map Location: 1q36
EC Number: 2.7.11.13;
Summary: plays a role in hexosamine biosynthesis pathway induced transcriptional regulation [RGD, Feb 2006]
Catalytic Activity: ATP + a protein = ADP + a phosphoprotein.
Cofactor: Name=Ca(2+); Xref=ChEBI:CHEBI:29108; Note=Binds 3 Ca(2+) ions per subunit. The ions are bound to the C2 domain.;
Enzyme Regulation: Classical (or conventional) PKCs (PRKCA, PRKCB and PRKCG) are activated by calcium and diacylglycerol (DAG) in the presence of phosphatidylserine. Three specific sites; Thr-500 (activation loop of the kinase domain), Thr-642 (turn motif) and Ser-661 (hydrophobic region), need to be phosphorylated for its full activation. Specifically inhibited by enzastaurin (LY317615) (By similarity)
Function: Calcium-activated, phospholipid- and diacylglycerol (DAG)-dependent serine/threonine-protein kinase involved in various cellular processes such as regulation of the B-cell receptor (BCR) signalosome, oxidative stress-induced apoptosis, androgen receptor-dependent transcription regulation, insulin signaling and endothelial cells proliferation. Plays a key role in B-cell activation by regulating BCR-induced NF-kappa-B activation. Mediates the activation of the canonical NF-kappa-B pathway (NFKB1) by direct phosphorylation of CARD11/CARMA1 at 'Ser-559', 'Ser-644' and 'Ser-652'. Phosphorylation induces CARD11/CARMA1 association with lipid rafts and recruitment of the BCL10-MALT1 complex as well as MAP3K7/TAK1, which then activates IKK complex, resulting in nuclear translocation and activation of NFKB1. Plays a direct role in the negative feedback regulation of the BCR signaling, by down-modulating BTK function via direct phosphorylation of BTK at 'Ser-180', which results in the alteration of BTK plasma membrane localization and in turn inhibition of BTK activity. Involved in apoptosis following oxidative damage: in case of oxidative conditions, specifically phosphorylates 'Ser-36' of isoform p66Shc of SHC1, leading to mitochondrial accumulation of p66Shc, where p66Shc acts as a reactive oxygen species producer. Acts as a coactivator of androgen receptor (ANDR)-dependent transcription, by being recruited to ANDR target genes and specifically mediating phosphorylation of 'Thr-6' of histone H3 (H3T6ph), a specific tag for epigenetic transcriptional activation that prevents demethylation of histone H3 'Lys-4' (H3K4me) by LSD1/KDM1A. In insulin signaling, may function downstream of IRS1 in muscle cells and mediate insulin-dependent DNA synthesis through the RAF1- MAPK/ERK signaling cascade. May participate in the regulation of glucose transport in adipocytes by negatively modulating the insulin-stimulated translocation of the glucose transporter SLC2A4/GLUT4. Under high glucose in pancreatic beta-cells, is probably involved in the inhibition of the insulin gene transcription, via regulation of MYC expression. In endothelial cells, activation of PRKCB induces increased phosphorylation of RB1, increased VEGFA-induced cell proliferation, and inhibits PI3K/AKT-dependent nitric oxide synthase (NOS3/eNOS) regulation by insulin, which causes endothelial dysfunction. Also involved in triglyceride homeostasis (By similarity). Phosphorylates ATF2 which promotes cooperation between ATF2 and JUN, activating transcription. {ECO:0000250, ECO:0000269 PubMed:10938109, ECO:0000269 PubMed:11714718, ECO:0000269 PubMed:19176525}.
Ptm: Phosphorylation on Thr-500 of isoform beta-I, within the activation loop, renders it competent to autophosphorylate. Subsequent autophosphorylation of Thr-642 maintains catalytic competence, and autophosphorylation on Ser-661 appears to release the kinase into the cytosol. Similarly, isoform beta-II is autophosphorylated on 'Thr-641' and 'Ser-660', subsequent to phosphorylation on Thr-500. Autophosphorylated on other sites i.e. in the N-terminal and hinge regions have no effect on enzyme activity. Phosphorylation at Tyr-662 by SYK induces binding with GRB2 and contributes to the activation of MAPK/ERK signaling cascade. {ECO:0000269 PubMed:21215369, ECO:0000269 PubMed:7961692, ECO:0000269 PubMed:8327493, ECO:0000269 PubMed:8749392}.
Similarity: Belongs to the protein kinase superfamily. AGC Ser/Thr protein kinase family. PKC subfamily
Similarity: Contains 1 AGC-kinase C-terminal domain
Similarity: Contains 1 C2 domain. {ECO:0000255 PROSITE- ProRule:PRU00041}.
Similarity: Contains 1 protein kinase domain
Similarity: Contains 2 phorbol-ester/DAG-type zinc fingers
Subcellular Location: Cytoplasm. Nucleus . Membrane; Peripheral membrane protein.
Subunit: Interacts with PDK1. Interacts in vitro with PRKCBP1. Interacts with PHLPP1 and PHLPP2; both proteins mediate its dephosphorylation. Interacts with KDM1A/LSD1, PKN1 and ANDR (By similarity)
KEGG pathways: African trypanosomiasis; Aldosterone-regulated sodium reabsorption; Amoebiasis; Amphetamine addiction; B cell receptor signaling pathway; Calcium signaling pathway; Carbohydrate digestion and absorption; Chemokine signaling pathway; Cholinergic synapse; Circadian entrainment; Dopaminergic synapse; Endocrine and other factor-regulated calcium reabsorption; ErbB signaling pathway; Fc gamma R-mediated phagocytosis; Focal adhesion; GABAergic synapse; Gap junction; Gastric acid secretion; Glioma; Glutamatergic synapse; GnRH signaling pathway; Hepatitis B; HIF-1 signaling pathway; Inflammatory mediator regulation of TRP channels; Influenza A; Insulin secretion; Leishmaniasis; Leukocyte transendothelial migration; Long-term depression; Long-term potentiation; MAPK signaling pathway; Melanogenesis; MicroRNAs in cancer; Morphine addiction; mTOR signaling pathway; Natural killer cell mediated cytotoxicity; NF-kappa B signaling pathway; Non-small cell lung cancer; Oxytocin signaling pathway; Pancreatic secretion; Pathways in cancer; Phosphatidylinositol signaling system; Proteoglycans in cancer; Rap1 signaling pathway; Ras signaling pathway; Retrograde endocannabinoid signaling; Salivary secretion; Serotonergic synapse; Thyroid hormone signaling pathway; Thyroid hormone synthesis; Tight junction; Vascular smooth muscle contraction; VEGF signaling pathway; Wnt signaling pathway
Reactome pathways: Activation of NF-kappaB in B cells; Adaptive Immune System; beta-catenin independent WNT signaling; Cell Cycle; Cell Cycle, Mitotic; Depolymerisation of the Nuclear Lamina; Disinhibition of SNARE formation; Downstream signaling events of B Cell Receptor (BCR); G alpha (z) signalling events; Glutamate Binding, Activation of AMPA Receptors and Synaptic Plasticity; GPCR downstream signaling; Hemostasis; Immune System; Mitotic Prophase; M Phase; Neuronal System; Neurotransmitter Receptor Binding And Downstream Transmission In The Postsynaptic Cell; Nuclear Envelope Breakdown; PCP/CE pathway; Platelet activation, signaling and aggregation; Response to elevated platelet cytosolic Ca2+; Signaling by GPCR; Signaling by the B Cell Receptor (BCR); Signaling by VEGF; Signaling by Wnt; Signal Transduction; Trafficking of AMPA receptors; Trafficking of GluR2-containing AMPA receptors; Transmission across Chemical Synapses; VEGFA-VEGFR2 Pathway; VEGFR2 mediated cell proliferation; WNT5A-dependent internalization of FZD4
GO function: androgen receptor binding (ISS); ATP binding (IEA); chromatin binding (ISS); histone binding (ISS); histone kinase activity (H3-T6 specific) (ISS); ligand-dependent nuclear receptor transcription coactivator activity (ISS); protein kinase C activity (IDA); zinc ion binding (IEA)
GO process: apoptotic process (IEA); B cell activation (ISS); B cell receptor signaling pathway (ISS); dibenzo-p-dioxin metabolic process (IEP); histone H3-T6 phosphorylation (ISS); intracellular signal transduction (NAS); negative regulation of glucose transport (ISS); negative regulation of insulin receptor signaling pathway (IDA); positive regulation of angiogenesis (ISS); positive regulation of B cell receptor signaling pathway (ISS); positive regulation of I-kappaB kinase/NF-kappaB signaling (ISS); positive regulation of NF-kappaB transcription factor activity (ISS); positive regulation of odontogenesis of dentin-containing tooth (IEP); positive regulation of vascular endothelial growth factor receptor signaling pathway (ISS); regulation of dopamine secretion (IMP); regulation of growth (IMP); regulation of transcription from RNA polymerase II promoter (ISS); response to drug (IMP); response to ethanol (IEP); response to glucose (IEP); response to vitamin D (IEP); transcription, DNA-templated (IEA)
GO component: brush border membrane (IDA); centrosome (IDA); cytosol (IDA); nucleus (ISS); plasma membrane (IDA)
Domains: AGC-kinase, C-terminal; C2 domain; Diacylglycerol/phorbol-ester binding; Protein kinase C, alpha/beta/gamma types; Protein kinase C-like, phorbol ester/diacylglycerol-binding domain; Protein kinase domain; Protein kinase, ATP binding site; Protein kinase, C-terminal; Protein kinase-like domain; Serine/threonine-protein kinase, active site; Serine/threonine/dual specificity protein kinase, catalytic domain